Curated chemical-gene interactions, Comparative Toxicogenomics Database
Organism: Pusa sibirica

The compound results in decreased activity of protein:
- NR1I3 (PMID 19746742)

Compound: pentabromodiphenyl ether (MeSH C086401)
